Candidate Homo sapiens genes, from OCR of the figure and alias matching: FZD4, NMUR1, LPAR3, LGR6, MRGPRX3, MRGPRX4, GPR151, OXER1, GPRC6A, MRGPRX1, VN1R17P, GPR166P, GRM1, GRM2, GRM3, GRM4, GRM5, GRM6, GRM7, GRM8, CASR, GABBR1, GABBR2, GPR156, GPR158, GPR179, GPRC5A, GPRC5B, GPRC5C, GPRC5D, AN, HSPG2, PLCE1, PLCZ1, PLCB1, PLCB2, PLCB3, PLCB4, PLCD1, PLCD3, PLCD4, PLCG1, PLCG2

Caption: Dual thermosensory mechanism. This model illustrates a signaling pathway involving two thermosensors. When temperature stimulates GPCRs, PLC is activated by Gαq, producing DAG and inositol trisphosphate (IP3) from phosphatidylinositol bisphosphate (PIP2). DAG regulates the activity of thermo‐TRPs, which are also regulated by temperature changes, while IP3 stimulates IP3 receptors in the endoplasmic reticulum (not shown). A similar signaling pathway is present in inflammatory responses, where TRPV1 and TRPA1 are regulated by GPCR for inflammatory mediators. GPCRs, G protein‐coupled receptors
Paper: Thermosensory Roles of G Protein‐Coupled Receptors and Other Cellular Factors in Animals. Kohei Ohnishi, et al. Bioessays. 2024 Dec 26;47(3). PMC11848117, F4
Pathway figure: Dual thermosensory mechanism
